2-methyl-5-(1-methylethenyl)cyclohexanol
Homo sapiens, Comparative Toxicogenomics Database, MeSH C534305

2-methyl-5-(1-methylethenyl)cyclohexanol results in increased expression of protein:
- RHOA, RHOB (PMID 12671036)

Interactions in context:
- Mevalonic Acid affects the reaction [2-methyl-5-(1-methylethenyl)cyclohexanol results in increased expression of RHOA protein] (PMID 12671036)
- Mevalonic Acid affects the reaction [2-methyl-5-(1-methylethenyl)cyclohexanol results in increased expression of RHOB protein] (PMID 12671036)
